Published model mus_musculus: Cysteine and methionine metabolism
Organism: an organism that the file does not name
21 reactions.
The model file names no subsystems; reactions are grouped by the subsystem or pathway that their identifiers have in BiGG, VMH, KEGG or MetaCyc, so a group may be only a fragment of its pathway.

- L-Serine -> H2O + 2-Aminoacrylate in the cytosol. L-Serine hydro-lyase (deaminating), no gene assigned.
- H2O + L-Cystine -> NH3 + Pyruvate + Thiocysteine in the cytosol. L-Cystine Lysteine-lyase (deaminating), no gene assigned.
- NADH + Mercaptopyruvate -> 3-Mercaptolactate in the cytosol. 3-Mercaptolactate:NAD+ oxidoreductase, no gene assigned.
- Sulfite + Mercaptopyruvate -> Pyruvate + H2S2O3 in the cytosol. 3-Mercaptopyruvate:cyanide sulfurtransferase, no gene assigned.
- L-Glutamate + 4-Methylthio-2-oxobutanoic acid -> 2-Oxoglutarate + L-Methionine in the cytosol. 2-keto-4-methylthiobutyrate transamination, no gene assigned.
- 2-Oxoglutarate + L-Cysteate <-> Glutamate + 3-Sulfopyruvate in the cytosol. L-Cysteate:2-oxoglutarate aminotransferase, no gene assigned.
- Glutamate + Mercaptopyruvate -> 2-Oxoglutarate + L-Cysteine in the cytosol. L-Cysteine:2-oxoglutarate aminotransferase, no gene assigned.
- 2-Oxoglutarate + 3-Sulfino-L-alanine -> Glutamate + 3-Sulfinylpyruvate in the cytosol. 3-Sulfino-L-alanine:2-oxoglutarate aminotransferase, no gene assigned.
- H2O + L-Cysteine -> NH3 + Pyruvate in the cytosol. L-Cysteine L-homocysteine-lyase (deaminating), no gene assigned.
- Oxygen + L-Cysteine -> 3-Sulfino-L-alanine in the cytosol. L-Cysteine:oxygen oxidoreductase, no gene assigned.
- H2O + ATP + L-Methionine -> Pyrophosphate + S-Adenosyl-L-methionine in the cytosol. ATP:L-methione S-adenosyltransferase, no gene assigned.
- S-Adenosyl-L-methionine -> CO2 + S-Adenosylmethioninamine in the cytosol. S-Adenosyl-L-methionine carboxy-lyase, no gene assigned.
- Putrescine + S-Adenosylmethioninamine -> 5'-Methylthioadenosine + Spermidine in the cytosol. S-Adenosylmethioninamine:putrescine 3-aminopropyltransferase, no gene assigned.
- 5'-Methylthioadenosine -> Adenine + S-Methyl-5-thio-D-ribose 1-phosphate in the cytosol. 5'-Methylthioadenosine:orthophosphate, no gene assigned.
- Spermidine + S-Adenosylmethioninamine <-> 5'-Methylthioadenosine + Spermine in the cytosol. S-Adenosylmethioninamine:putrescine 3-aminopropyltransferase, no gene assigned.
- S-Adenosyl-L-methionine + DNA cytosine <-> S-Adenosyl-L-homocysteine + DNA 5-methylcytosine in the cytosol. S-Adenosyl-L-methionine:DNA (cytosine-5-)-methyltransferase, no gene assigned.
- H2O + S-Adenosyl-L-homocysteine <-> L-Homocysteine + Adenosine in the cytosol. S-Adenosyl-L-homocysteine hydrolase, no gene assigned.
- L-Homocysteine + 5-Methyltetrahydrofolate -> L-Methionine + Tetrahydrofolate in the cytosol. 5-Methyltetrahydrofolate:L-homocysteine S-methyltransferase, no gene assigned.
- Glutamate_mt [mitochondria] + Mercaptopyruvate_mt [mitochondria] -> 2-Oxoglutarate_mt [cytosol] + L-Cysteine_mt [mitochondria]. L-Cysteine:2-oxoglutarate aminotransferase, no gene assigned.
- 2-Oxoglutarate_mt [cytosol] + L-Cysteate_mt [mitochondria] <-> Glutamate_mt [mitochondria] + 3-Sulfopyruvate_mt [mitochondria]. L-Cysteate:2-oxoglutarate aminotransferase, no gene assigned.
- 2-Oxoglutarate_mt [cytosol] + 3-Sulfino-L-alanine_mt [mitochondria] -> Glutamate_mt [mitochondria] + 3-Sulfinylpyruvate_mt [mitochondria]. 3-Sulfino-L-alanine:2-oxoglutarate aminotransferase, no gene assigned.